L-serine biosynthesis in Escherichia coli (strain ATCC 8739 / DSM 1576 / NBRC 3972 / NCIMB 8545 / WDCM 00012 / Crooks)

Class: Amino-acid biosynthesis

Sub-pathway: L-serine from 3-phospho-D-glycerate
Step 2 of 3: Phosphoserine aminotransferase, gene serC (EcolC_2689), UniProt B1IW24, EC 2.6.1.52
  O-phospho-L-serine + 2-oxoglutarate = 3-phosphooxypyruvate + L-glutamate [RHEA:14329]
  4-(phosphooxy)-L-threonine + 2-oxoglutarate = (R)-3-hydroxy-2-oxo-4-phosphooxybutanoate + L-glutamate [RHEA:16573]
  Cofactors: pyridoxal 5'-phosphate
  Location: Cytoplasm
  Evidence for the pathway: by sequence model
